SRSF1: innate immunity interactions
Curated in InnateDB. Organism: Homo sapiens.

EED interacts with SRSF1 (physical association). anti bait coimmunoprecipitation, epithelial cell, prostate gland, PMID 24457600; affinity chromatography technology, PMID 24457600
EZH2 interacts with SRSF1 (physical association). anti bait coimmunoprecipitation, epithelial cell, prostate gland, PMID 24457600; affinity chromatography technology, PMID 24457600
Phosphorylation of SRSF1 by SRPK2 (phosphorylation reaction; SRPK2 as enzyme, SRSF1 as enzyme target). protein kinase assay, PMID 23602568
Phosphorylation of SRSF1 by SRPK1 (phosphorylation reaction; SRPK1 as enzyme, SRSF1 as enzyme target). protein kinase assay, PMID 23602568
RNF2 interacts with SRSF1 (physical association). anti bait coimmunoprecipitation, epithelial cell, prostate gland, PMID 24457600; affinity chromatography technology, PMID 24457600
SUZ12 interacts with SRSF1 (physical association). anti bait coimmunoprecipitation, epithelial cell, prostate gland, PMID 24457600; affinity chromatography technology, PMID 24457600
TOP1 interacts with SRSF1 (physical association). two hybrid, PMID 17481653; affinity chromatography technology, PMID 15848144; affinity chromatography technology, PMID 20805487